Ank2 (MGI:MGI:88025)
Organism: Mus musculus
Type: Gene Ontology causal activity model

Annotated activities:
- Ank2 acts causally upstream of or within cardiac muscle contraction [mutant phenotype: PMID 15262991]
- Ank2 acts causally upstream of or within regulation of apoptotic process [automatically integrated combinatorial: PMID 12819136]
- Ank2 acts causally upstream of or within T-tubule organization (occurs in heart ventricle; occurs in cardiac muscle cell) [mutant phenotype: PMID 20610380]
- Ank2 acts causally upstream of or within protein localization to plasma membrane (occurs in cardiac muscle cell; occurs in heart; primary input Slc8a1) [genetic interaction: PMID 20489164]
- Ank2 acts causally upstream of or within obsolete regulation of cation channel activity (input Kcnj11) [mutant phenotype: PMID 20610380]
- Ank2 acts causally upstream of or within intracellular protein localization [mutant phenotype: PMID 15262991]
- Ank2 acts causally upstream of or within protein localization to plasma membrane (occurs in cardiac muscle cell; occurs in heart ventricle; primary input Kcnj11) [mutant phenotype: PMID 20610380]
- Ank2 acts causally upstream of or within regulation of cardiac muscle cell membrane potential (occurs in heart) [genetic interaction: PMID 20489164]
- Ank2 acts causally upstream of or within intracellular protein localization (occurs in heart ventricle; occurs in cardiac muscle cell; primary input Ppp2r5a) [mutant phenotype: PMID 17416611]
- Ank2 has potassium channel regulator activity; input Kcnj11; occurs in cardiac muscle cell; occurs in heart ventricle [mutant phenotype: PMID 20610380]
- Ank2 has protein binding; input Ehd1; occurs in heart [physical interaction: PMID 20489164]
- Ank2 has protein binding; input Ehd4; occurs in heart [physical interaction: PMID 20489164]
- Ank2 has protein binding; input Ehd3; occurs in heart [physical interaction: PMID 20489164]
- Ank2 has protein binding; input Scn1b; occurs in cardiac muscle cell; occurs in ventricle cardiac muscle [physical interaction: PMID 15272007]
- Ank2 has protein binding; input Ppp2r5a; occurs in cardiac muscle cell; occurs in heart ventricle [physical interaction: PMID 17416611]
- Ank2 has protein binding; input Sptbn1 [physical interaction: PMID 15262991]
- Ank2 has protein binding; input Kcnj11; occurs in heart left ventricle [physical interaction: PMID 20610380]
- Ank2 has protein binding; input Ehd2; occurs in heart [physical interaction: PMID 20489164]
Other statements:
- Ank2 (located in M band (part of heart ventricle; part of ON-bipolar cell)) [direct assay: PMID 17416611]
- Ank2 (located in Z disc (part of cardiac muscle cell; part of heart ventricle)) [direct assay: PMID 17416611]
- Ank2 (located in cytoplasm) [direct assay: PMID 15262991]
- Ank2 (located in perinuclear region of cytoplasm (part of heart; part of cardiac muscle cell)) [direct assay: PMID 20489164]
- Ank2 (located in plasma membrane (part of heart; part of cardiac muscle cell)) [direct assay: PMID 20489164]
- Ank2 (located in postsynaptic density) [direct assay: PMID 17114649]
- protein localization to plasma membrane (occurs in heart) [mutant phenotype: PMID 20489164]